Regulon: Cobalamin regulon
Species: Rhodobacterales bacterium HTCC2654
Database: RegPrecise 3
Biological process: Cobalamin biosynthesis
Effector: Adenosylcobalamin
Regulator family: RF00174
Regulog: Cobalamin - Rhodobacterales
Regulator type: RNA regulatory element
Size: 2 genes in 1 operons
Method: comparative genomics reconstruction; positions are relative to the first gene's start codon

Regulated operons:
- cbtB-cbtA. Element: CCACAAGGATAAGGC... at -238 (score 92.6). Genes: cbtB (RB2654_11383): Putative cobalt transporter, subunit CbtB; cbtA (RB2654_11388): Predicted cobalt transporter CbtA.
